MNXR176674: zeaxanthin 15,15'-isomerooxygenase

Reaction: 2 NADH (MNXM10) + all-trans-zeaxanthin (MNXM1364630) + 2 H(+) (MNXM1) + 2 O2 (MNXM735438) = (3R)-all-trans-3-hydroxyretinal (MNXM163625) + (3R)-11-cis-3-hydroxyretinal (MNXM733849) + 2 NAD(+) (MNXM8) + 2 H2O (WATER)
Mass and charge balanced.
Compounds:
- NADH (MNXM10; chebi:57945), C21H27N7O14P2, charge -2, SMILES NC(=O)C1=CN([C@@H]2O[C@H](COP(=O)([O-])OP(=O)([O-])OC[C@H]3O[C@@H](N4C=NC5=C4N=CN=C5N)[C@H](O)[C@@H]3O)[C@@H](O)[C@H]2O)C=CC1
- all-trans-zeaxanthin (MNXM1364630; chebi:27547), C40H56O2, charge 0, SMILES CC1=C(/C=C/C(C)=C/C=C/C(C)=C/C=C/C=C(C)/C=C/C=C(C)/C=C/C2=C(C)C[C@@H](O)CC2(C)C)C(C)(C)C[C@H](O)C1
- H(+) (MNXM1; mnx:PROTON), H, charge 1, SMILES [H+]
- O2 (MNXM735438; chebi:15379), O2, charge 0, SMILES O=O
- (3R)-all-trans-3-hydroxyretinal (MNXM163625; chebi:52228), C20H28O2, charge 0, SMILES CC1=C(/C=C/C(C)=C/C=C/C(C)=C/C=O)C(C)(C)C[C@H](O)C1
- (3R)-11-cis-3-hydroxyretinal (MNXM733849; chebi:66898), C20H28O2, charge 0, SMILES CC1=C(/C=C/C(C)=C/C=C\C(C)=C\C=O)C(C)(C)C[C@H](O)C1
- NAD(+) (MNXM8; chebi:57540), C21H26N7O14P2, charge -1, SMILES NC(=O)C1=CC=C[N+]([C@@H]2O[C@H](COP(=O)([O-])OP(=O)([O-])OC[C@H]3O[C@@H](N4C=NC5=C4N=CN=C5N)[C@H](O)[C@@H]3O)[C@@H](O)[C@H]2O)=C1
- H2O (WATER; mnx:WATER), H2O, charge 0, SMILES [H]O[H]
EC numbers: 1.14.13.-

The same reaction in each source database:
- ModelSEED rxn23613 (zeaxanthin 15,15'-isomerooxygenase; RXN-13355.c): 2 NADH + 2 O2 + 2 H+ + Zeaxanthin = 2 H2O + 2 NAD + (3R)-11-cis-3-hydroxyretinal + (3R)-all-trans-3-hydroxyretinal
